Left side:
- N(6)-biotinyl-L-lysyl-[protein]: GENERIC:10505; reactive part N(6)-biotinyl-L-lysine residue (CHEBI:83144)
- NAD(+) [NAD(1−)]: CHEBI:57540; formula C21H26N7O14P2, charge -1; SMILES NC(=O)c1ccc[n+]([C@@H]2O[C@H](COP(=O)([O-])OP(=O)([O-])OC[C@H]3O[C@@H](n4cnc5c(N)ncnc54)[C@H](O)[C@@H]3O)[C@@H](O)[C@H]2O)c1
- H2O [water]: CHEBI:15377; formula H2O, charge 0; SMILES O
Right side:
- 2''-O-biotinyl-ADP-D-ribose [2''-O-biotinyl-ADP-D-ribose(2−)]: CHEBI:189573; formula C25H35N7O16P2S, charge -2; SMILES Nc1ncnc2c1ncn2[C@@H]1O[C@H](COP(=O)([O-])OP(=O)([O-])OC[C@H]2OC(O)[C@H](OC(=O)CCCC[C@@H]3SC[C@@H]4NC(=O)N[C@@H]43)[C@@H]2O)[C@@H](O)[C@H]1O
- nicotinamide: CHEBI:17154; formula C6H6N2O, charge 0; SMILES NC(=O)c1cccnc1
- L-lysyl-[protein]: GENERIC:9752; reactive part L-lysine residue (CHEBI:29969)
Reaction SMILES (left to right): *N[C@@H](CCCCNC(=O)CCCC[C@@H]1SC[C@]2([H])NC(=O)N[C@]12[H])C(*)=O.NC(=O)C1=CC=C[N+]([C@@H]2O[C@H](COP(=O)([O-])OP(=O)([O-])OC[C@H]3O[C@@H](N4C=NC5=C4N=CN=C5N)[C@H](O)[C@@H]3O)[C@@H](O)[C@H]2O)=C1.[H]O[H]>>[H][C@]12CS[C@@H](CCCCC(=O)O[C@H]3C(O)O[C@H](COP(=O)([O-])OP(=O)([O-])OC[C@H]4O[C@@H](N5/C=N\C6=C(N)N=CN=C65)[C@H](O)[C@@H]4O)[C@H]3O)[C@@]1([H])NC(=O)N2.NC(=O)C1=CC=CN=C1.*N[C@@H](CCCC[NH3+])C(*)=O
Status: approved, chemically balanced.

Enzymes curated in Swiss-Prot (3 proteins, 3 organisms):
- Homo sapiens (Human): SIRT4, NAD-dependent protein lipoamidase sirtuin-4, mitochondrial (Q9Y6E7; physiological direction left-to-right; experimental; PMID:25525879)
- Bos taurus (Bovine): SIRT4, NAD-dependent protein lipoamidase sirtuin-4, mitochondrial (Q1JQC6; physiological direction left-to-right; by sequence model)
- Mus musculus (Mouse): Sirt4, NAD-dependent protein lipoamidase sirtuin-4, mitochondrial (Q8R216; physiological direction left-to-right; by sequence model)

Literature: PMID:25525879

These participants make up RHEA:70479: N(6)-biotinyl-L-lysyl-[protein] + NAD(+) + H2O = 2''-O-biotinyl-ADP-D-ribose + nicotinamide + L-lysyl-[protein]
Gene Ontology function: GO:0106420 NAD-dependent protein biotinidase activity
Specific form of: N(6)-acyl-L-lysyl-[protein] + NAD(+) + H2O = 2''-O-acyl-ADP-D-ribose + nicotinamide + L-lysyl-[protein] (RHEA:54172)
